Possible Homo sapiens genes, matched automatically to the figure's text: FGF19, FGFR4, AN, HNF4A, DR1

Caption: Mechanisms of FXR regulation of enterohepatic circulation of bile acid. Bile acids synthesized in the liver are excreted into bile via BSEP and stored in the gallbladder. After each meal, bile acids are excreted into the intestinal tract. In the ileum, bile acids are reabsorbed by ASBT in the brush border membrane. Bile acids activate FXR to induce IBABP in enterocytes. OSTα/β transporter in the basolateral membrane effluxes bile acids to portal circulation to hepatocytes where they are taken up by NTCP. In the liver, bile acids activate FXR, which induces SHP expression. SHP then inhibits LRH-1 (or human FTF) and HNF4α transactivation of CYP7A1 (FXR/SHP pathway 1). In the endocrine pathway, intestinal bile acids activate FXR, which induces FGF19 expression. FGF19 may be transported to the liver to activate a liver-specific receptor tyrosine kinase FGFR4 (FXR/FGF19/FGFR4 pathway 2). In the autocrine pathway (pathway 3), cholestatic bile acids may activate FXR and FGF19/FGFR4 signaling, which activates the MAPK/ERK1/2 pathway to inhibit CYP7A1 transcription. It is not clear how the FGF19/ERK1/2 pathway downregulates CYP7A1 transcription. The endocrine pathway may be a physiological pathway for bile acid inhibition of bile acid synthesis, while the autocrine pathway may be an adaptive response to protect liver from cholestatic injury. BARE-II contains 18 bp sequence of overlapping HNF4α and FTF (α-fetoprotein transcription factor, a human homolog of mouse LRH-1) binding site, which is completely conserved in all species.
Paper: Bile acids: regulation of synthesis. John Y. L. Chiang. J Lipid Res. 2009 Oct;50(10):1955-1966. PMC2739756, Fig. 3
Pathway figure: FXR regulation of enterohepatic circulation of bile acid
